Insulin signaling pathway
Leucine modulates dynamic phosphorylation events in insulin signaling pathway and enhances insulin-dependent glycogen synthesis in human skeletal muscle cells. Barbara Di Camillo, et al. BMC Cell Biol. 2014;15:9-9. PMC3994550, Figure 1

Insulin signaling pathway. The scheme represents the current knowledge on insulin signaling downstream of the insulin receptor (IR). Proteins that were measured by our experiment are circled and marked with the corresponding phosphorylation sites.

Automatic matches of the figure's words to Homo sapiens gene names (unchecked): IRS1, IRS2, PDK1, PDK2, MTOR, EIF4E, FOXO1
